Pathway figure: Transcriptomic-Wide Discovery of Direct and Indirect HuR RNA Targets in Activated CD4+ T Cells
Paper: Transcriptomic-Wide Discovery of Direct and Indirect HuR RNA Targets in Activated CD4+ T Cells. Patsharaporn Techasintana, et al. PLoS One. 2015;10(7):e0129321. PMC4498740, Fig 3
Automatic matches of the figure's words to Homo sapiens gene names (unchecked): LAT, RELA, CA1

Caption: Significant pathway nodes are shaded according to size of fold change (red >1; green <1), with white nodes indicating genes that were not detected in the samples and gray indicating genes that were detected, but not significant. Nodes with multicolor gradients denote nodes with significant genes with fold changes in different directions (see for more details). Fold change is defined as KO/CTL (RNA-Seq) or IP/CTL (RIP-Seq). Colored double borders indicate that the molecule is a complex.
